MNXR188011: reaction in the MetaNetX namespace

Reaction: a reduced two electron carrier (MNXM36) + Sulfines (MNXM744159) = an S-alkylsulfenate (MNXM737192) + Acceptor (MNXM8975)
Not balanced or not checked.
Compounds:
- a reduced two electron carrier (MNXM36; metacycM:Donor-H2), H4*, charge 0, SMILES [H][*]([H])([H])[H]
- Sulfines (MNXM744159; seedM:cpd36053), CHOS*, charge 0, SMILES [*]C([H])=S=O
- an S-alkylsulfenate (MNXM737192; metacycM:Alkyl-Sulfenates), CH3OS*, charge 0, SMILES [*]CSO
- Acceptor (MNXM8975; keggC:C00028)

The same reaction in each source database:
- ModelSEED rxn48451: Acceptor + Alkyl-Sulfenates = Donor-H2 + Sulfines
